CPM (Homo sapiens): relations recorded in Comparative Toxicogenomics Database
Gene-to-gene relations here were derived automatically, often by joining two papers through a shared chemical. They need not mean that one gene acts on the other.

CPM has its expression controlled by NOG [PMID 27188386].
CPM is affected by 17beta-estradiol [PMID 20660070]; 8-Br-cAMP [PMID 22079614]; Lactic Acid [PMID 30851411]; Manganese [PMID 17175027]; Vitamin E [PMID 19244175]; afimoxifene [PMID 16849584]; all-trans-retinoic acid [PMID 33167477]; benzo[a]pyrene [PMID 20064835, 21569818, 27901495]; benzo[a]pyrene diol epoxide I [PMID 20382639]; cisplatin [PMID 27392435]; cyclosporin A [PMID 20106945, 27989131]; dorsomorphin [PMID 27188386]; entinostat [PMID 27188386]; hydrogen peroxide [PMID 18951874]; ivermectin [PMID 32959892]; manganese(II) chloride [PMID 17175027]; paracetamol [PMID 21420995, 29067470]; perfluorononanoic acid [PMID 32588087]; perfluorooctane-1-sulfonic acid [PMID 32588087]; phenylmercury acetate [PMID 26272509, 27188386]; progesterone [PMID 17404688, 18070364, 20660070, 20864642]; protein kinase inhibitor [PMID 28003376]; raloxifene hydrochloride [PMID 19429434]; silicon dioxide [PMID 23806026]; sodium arsenite [PMID 25879800, 34032870].
CPM is affected by sulforaphane [PMID 30529165, 31838189]; tert-butyl hydroperoxide [PMID 15336504]; theophylline [PMID 18951874]; trichostatin A [PMID 24935251, 28542535]; triclosan [PMID 30510588]; valproic acid [PMID 21427059, 23179753, 25979313, 28001369, 29154799].